# Cypridina-luciferin 2-monooxygenase
EC 1.13.12.6
Class: Oxidoreductases > Acting on single donors with incorporation of molecular oxygen (oxygenases) > With incorporation of one atom of oxygen (internal monooxygenases or internal mixed-function oxidases)
Systematic name: Cypridina-luciferin:oxygen 2-oxidoreductase (decarboxylating)
Also called: Cypridina-type luciferase; luciferase (Cypridina luciferin); Cypridina luciferase

## Reaction
  Cypridina luciferin + O2 = oxidized Cypridina luciferin + CO2 + hnu

## Reactions in KEGG
  Cypridina luciferin + Oxygen <=> Oxidized Cypridina luciferin + hn + CO2 (R04063)

## Substrates
  Cypridina luciferin; O2

## Products
  oxidized Cypridina luciferin; CO2; hnu

## Comment
  Cypridina is a bioluminescent crustacea. The luciferins (and presumably the luciferases, since they cross-react) of some luminous fish (e.g. Apogon, Parapriacanthus, Porichthys) are apparently similar. The enzyme may be assayed by measurement of light emission.

## Orthologs
  cypridina-luciferin 2-monooxygenase (K28787)

## History
  EC 1.13.12.6 created 1976, modified 1982

## References
  Cormier MJ et al. Evidence for the identity of the luminescent systems of Porichthys porosissimus (fish) and Cypridina hilgendorfii (crustacean). Biochem Biophys Res Commun 29:747-52 (1967) PMID:5624784
  Karpetsky TP and White EH. The synthesis of Cypridina etioluciferamine and the proof of the structure of Cypridina luciferin. Tetrahedron 29:3761-3773 (1973)
  Kishi Y et al. Cypridina bioluminescence. I. Structure of Cypridina luciferin. Tetrahedron Lett 3427-3436 (1966)
  Tsuji FI et al. Some properties of luciferase from the bioluminescent crustacean, Cypridina hilgendorfii. Biochemistry 13:5204-9 (1974) PMID:4433517
